Map3k3 (mitogen-activated protein kinase kinase kinase 3)
Mus musculus, PhosphoSitePlus kinase-substrate dataset

Notation: residue and position, then seven residues on each side, with modifiable residues in lower case

Substrates (2):
- Ncf1 (neutrophil cytosolic factor 1): S208 KRGWVPAsYLEPLDS (in vitro); S208 KRGWVPAsYLEPLDS (in vivo, human kinase)
- Ripk4 (receptor-interacting serine-threonine kinase 4): T184 SMDGLFGtIAYLPPE in Pkinase (in vivo and in vitro, human kinase)
